Pathway: D-alanine degradation
Organism: Neisseria gonorrhoeae (strain NCCP11945)

Class: Amino-acid degradation

Sub-pathway: NH(3) and pyruvate from D-alanine
Step 1 of 1: D-amino acid dehydrogenase, gene dadA (NGK_2465), UniProt B4RR07, EC 1.4.99.-
  a D-alpha-amino acid + A + H2O = a 2-oxocarboxylate + AH2 + NH4(+) [RHEA:18125]
  Cofactors: FAD
